ACTL7A (Homo sapiens): relations recorded in Comparative Toxicogenomics Database
Gene-to-gene relations here were derived automatically, often by joining two papers through a shared chemical. They need not mean that one gene acts on the other.

ACTL7A is affected by CGP 52608 [PMID 28238834]; aristolochic acid A [PMID 33212167]; bisphenol A [PMID 31601247]; folic acid [PMID 21867686]; hydrogen peroxide [PMID 20044591]; tebuconazole [PMID 30458266]; toluene [PMID 26717081]; valproic acid [PMID 29154799].
ACTL7A is in a complex with RORA.